Reaction: inosine (CHEBI:17596) + hydrogenphosphate (CHEBI:43474) => alpha-D-ribose 1-phosphate(2-) (CHEBI:57720) + hypoxanthine (CHEBI:17368)

Mechanism proposal 1 (rating 3 of 3): The phosphate group is di-anionic and is stabilised by the Ser33-His64-His86 catalytic triad. It attacks the electrophilic C1 involved in the glycosidic bond in an SN2 manner. His257, Tyr88, Met119 all stabilise the ribose ring transition state while Ala116 and Ser220 also stabilise alongside the triad the phosphate transition state. Hypoxanthine is then protonated by the phosphoryl proton via the 2' and 3' OH groups on the ribose, although there are multiple pathways that protonation can take place through.
Step 1. The incoming nucleophilic phosphate group is stabilised by the Ser33-His64-His86 catalytic triad. O4 on the phosphate attacks the glycosidic C1.
Step 2. Proton shuttle from the phosphate group via the 2' and 3' OH on the ribose sugar to N9 on hypoxanthine.
Chemical components: overall product formed, bimolecular nucleophilic substitution, proton relay, proton transfer, heterolysis, overall reactant used, rate-determining step
References: (PMID:26985580); (PMID:14982926)

Mechanism proposal 2 (rating 2 of 3): Proposed mechanism in which the phosphate is activated by His86 and attacks the ribose ring directly via an SN2 type reaction.
Step 1. His86 deprotonates phosphate.
Step 2. The phosphate initiates a nucleophilic attack on the substrate, resulting in C-N bond cleavage.
Step 3. The purine deprotonates His86.
Chemical components: intermediate terminated, overall product formed, native state of enzyme regenerated, charge delocalisation, intermediate collapse, heterolysis, overall reactant used, intermediate formation, proton transfer
References: (PMID:9585525); (PMID:15649395); (PMID:10816600); (PMID:9020983)

Mechanism proposal 3 (rating 1 of 3): The substitution reaction occurs by a SN1 type mechanism. His86 is hydrogen bonded to Glu89, and abstracts a proton from the phosphate ion which causes strain and weakening of the glycosidic bond. The glycosidic bond is cleaved, forming an oxycarbenium ion intermediate which is stabilised by the phosphate dianion. Therefore, the phosphate anion is used for both the initiation of bond cleavage and stabilisation of intermediate [PMID:9305963].
Step 1. His86 deprotonates phosphate.
Step 2. In a heterolysis reaction, the C-N bond between ribose and the purine is cleaved.
Step 3. Phosphate initiates a nucleophilic attack on the ribose in an addition reaction.
Step 4. The purine deprotonates His86.
Chemical components: elimination (not covered by the Ingold mechanisms), bimolecular nucleophilic addition, intermediate terminated, overall product formed, native state of enzyme regenerated, charge delocalisation, heterolysis, overall reactant used, intermediate formation, proton transfer
References: (PMID:9305963); (PMID:9585525); (PMID:9653038); (PMID:15649395); (PMID:9020983); (PMID:9305962); (PMID:26985580)

Catalytic residues:
- His64 (His64 in PDB 1rr6 chain A, CATH 3.40.50.1580): electrostatic stabiliser
- Ser33 (Ser33 in PDB 1rr6 chain A, CATH 3.40.50.1580): electrostatic stabiliser, hydrogen bond donor
- Ser220 (Ser220 in PDB 1rr6 chain A, CATH 3.40.50.1580): electrostatic stabiliser, hydrogen bond donor
- Tyr88 (Tyr88 in PDB 1rr6 chain A, CATH 3.40.50.1580): electrostatic stabiliser, hydrogen bond donor
- His257 (His257 in PDB 1rr6 chain A, CATH 3.40.50.1580): electrostatic stabiliser, hydrogen bond acceptor
- Ala116 (Ala116 in PDB 1rr6 chain A, CATH 3.40.50.1580), main-N: electrostatic stabiliser, hydrogen bond donor
- Ser33 (Ser33 in PDB 1rr6 chain A, CATH 3.40.50.1580), main-N: hydrogen bond donor
- Met219 (Met219 in PDB 1rr6 chain A, CATH 3.40.50.1580), main-N: electrostatic stabiliser, hydrogen bond donor
- His86 (His86 in PDB 1rr6 chain A, CATH 3.40.50.1580): electrostatic stabiliser, hydrogen bond acceptor, hydrogen bond donor, proton acceptor, proton donor
- Glu89 (Glu89 in PDB 1rr6 chain A, CATH 3.40.50.1580): activator, electrostatic stabiliser, hydrogen bond acceptor
- Asn243 (Asn243 in PDB 1rr6 chain A, CATH 3.40.50.1580): electrostatic stabiliser, hydrogen bond donor, polar interaction

The enzyme is purine-nucleoside phosphorylase (EC 2.4.2.1), M-CSA entry 17. Reference protein: PNP (P00491) of Homo sapiens (Human).
Purine-nucleoside phosphorylase (PNP) catalyses the reversible phosphorolysis of purine nucleosides to generate the corresponding purine base and ribose 1-phosphate. There are two types of this enzyme, showing reasonably high sequence similarity within families and little identity between them. Type I (of which this entry is an example) tend to be trimeric and are found mainly in mammals. Type I enzymes are specific for inosine/guanine nucleosides and have a molecular mass of around 90kDa. Type II tend to be hexameric (although some are thought to be tetramers) and have broad substrate specificity. Type II enzymes are found mainly in prokaryotes and have a molecular mass between 110 and 150 kDa. There are also some PNP enzymes which fall into neither class.
